Organism: Pseudomonas aeruginosa PAO1
Location: Cytoplasmic Membrane
General function: transport

Gene Ontology:
Component: membrane
Process: transport

Protein: probable binding-protein-dependent maltose/mannitol transport protein (PA2339); also called mtlF